# alpha-D-ribose 1-methylphosphonate 5-triphosphate synthase subunit PhnI
KEGG ortholog K06164
Symbol: phnI
EC: 2.7.8.37

## Reactions catalysed
ATP + Methylphosphonate <=> alpha-D-Ribose 1-methylphosphonate 5-triphosphate + Adenine (R10185)

## Pathways
Phosphonate and phosphinate metabolism (map00440)
Metabolic pathways (map01100)

## Functional classification
Enzymes > 2. Transferases > 2.7  Transferring phosphorus-containing groups > 2.7.8  Transferases for other substituted phosphate groups > 2.7.8.37  alpha-D-ribose 1-methylphosphonate 5-triphosphate synthase

## Genes in model organisms
Escherichia coli K-12 MG1655: phnI
Pseudomonas aeruginosa PAO1: PA3378

## Cross-references
COG: COG3626
GO: 0061693

## References
Kamat SS et al. Intermediates in the transformation of phosphonates to phosphate by bacteria. Nature 480:570-3 (2011) PMID:22089136
